Relations of Homo sapiens KIF20B in Comparative Toxicogenomics Database, through Pathway Commons
This database curates links between chemicals and genes. Its gene-to-gene pairs are inferred by rule, often only because both genes are linked to the same chemical, so the cited papers may not show a direct effect.

KIF20B has its state changed by AQP7 [PMID 11972053, 32406909]; AQP9 [PMID 11972053, 19341753, 32406909]; AS3MT [PMID 28537708, 32406909]; CTSL [PMID 23968587, 32406909]; GSTO1 [PMID 16930657, 32406909]; PNP [PMID 12928150, 19248796, 32406909]; SLCO1B1 [PMID 16479312, 32406909].
KIF20B is affected by (-)-epigallocatechin 3-gallate [PMID 22079256]; 2,3,7,8-tetrachlorodibenzodioxine [PMID 21802500, 32109520, 33387578, 34747641]; 2,3-dimethoxynaphthalene-1,4-dione [PMID 19031421]; 2-palmitoylglycerol [PMID 37199045]; Dasatinib [PMID 20579391]; FR900359 [PMID 37730182]; N-Nitrosopyrrolidine [PMID 32234424]; N-methyl-4-phenylpyridinium [PMID 24810058]; Resveratrol [PMID 23557933]; acetylsalicylic acid [PMID 11906190]; aflatoxin B1 [PMID 20106945, 27153756]; all-trans-retinoic acid [PMID 33167477]; aristolochic acid A [PMID 33212167]; arsenite(3-) [PMID 32406909]; azathioprine [PMID 22623647]; benzo[a]pyrene [PMID 32234424]; benzo[a]pyrene diol epoxide I [PMID 20382639]; bis(2-chloroethyl) sulfide [PMID 25102026]; bisphenol A [PMID 25181051, 29275510, 31601247]; butanal [PMID 26079696]; caffeic acid [PMID 19442820]; caffeine [PMID 35688186]; calcitriol [PMID 21592394]; copper(II) oxide [PMID 22077320]; copper(II) sulfate [PMID 19549813].
KIF20B is affected by cyclosporin A [PMID 20106945, 25562108]; dicrotophos [PMID 28302478]; dioxygen [PMID 26516004]; hydrogen peroxide [PMID 20044591]; lead(0) [PMID 28903495]; leflunomide [PMID 28988120]; lucanthone [PMID 21148553]; methylarsonous acid [PMID 24625837]; nickel sulfate [PMID 22714537]; paracetamol [PMID 22230336]; perfluorononanoic acid [PMID 32588087]; perfluorooctanoic acid [PMID 36326898]; phorbol 13-acetate 12-myristate [PMID 19031421]; potassium chromate [PMID 22079256]; propanal [PMID 26079696]; quercetin [PMID 15309432]; sodium arsenite [PMID 22714537, 34032870]; sodium dodecyl sulfate [PMID 31734321]; sunitinib [PMID 31533062]; testosterone [PMID 21592394]; thapsigargin [PMID 19442820]; troglitazone [PMID 19140230]; valproic acid [PMID 19949822, 23179753, 27188386].
KIF20B is in a complex with G3BP1.